# (Gal3Me)3 (GalNAc)1 (GlcNAc)3 (Man)3 (Xyl)1
KEGG glycan G03627

[Properties]
Mass: 1977.8
Composition: (Gal3Me)3 (GalNAc)1 (GlcNAc)3 (Man)3 (Xyl)1

[Cross-references]
CCSD
GlyTouCan: G32687NU
JCGGDB: JCGG-STR010306
